UDP-Mur2Ac(oyl-L-Ala-g-D-Glu-L-Lys-D-Ala) (cpd23315) in ModelSEED biochemistry

formula C37H57N8O25P2, charge -3, mass 1078.0; SMILES CC(=O)N[C@H]1[C@@H](OP(=O)([O-])OP(=O)([O-])OC[C@H]2O[C@@H](n3ccc(=O)[nH]c3=O)[C@H](O)[C@@H]2O)O[C@H](CO)[C@@H](O)[C@@H]1O[C@H](C)C(=O)N[C@@H](C)C(=O)N[C@H](CCC(=O)N[C@@H](CCCC[NH3+])C(=O)N[C@H](C)C(=O)[O-])C(=O)[O-]; InChIKey FOEDSVRZGQIXSP-XSOIKTQOSA-K

Synonyms: UDP-MurNAc-L-Ala-g-D-Glu-L-Lys-D-Ala; UDP-N-acetyl-alpha-D-muramoyl-L-alanyl-gamma-D-glutamyl-L-lysyl-D-alanine; UDP-N-acetylmuramoyl-L-alanyl-gamma-D-glutamyl-L-lysyl-D-alanine

MetaCyc CPD-12258

Formed in:
- H2O + UDPMurAc(oyl-L-Ala-D-gamma-Glu-L-Lys-D-Ala-D-Ala) <=> D-Alanine + UDP-Mur2Ac(oyl-L-Ala-g-D-Glu-L-Lys-D-Ala) (rxn18067, EC 3.4.17.14)
- UDP-Mur2Ac(oyl-L-Ala-g-D-Glu-L-Lys-D-Ala) [outside] <=> UDP-Mur2Ac(oyl-L-Ala-g-D-Glu-L-Lys-D-Ala) [inside] (rxn29896)
Consumed in:
- di-trans,poly-cis-Undecaprenyl phosphate + UDP-Mur2Ac(oyl-L-Ala-g-D-Glu-L-Lys-D-Ala) <=> UMP + N-acetylmuramoyl-L-alanyl-gamma-D-glutamyl-L-lysyl- D-alanyl-diphosphoundecaprenol (rxn21658, EC 2.7.8.13)